cytoplasmic trehalase (Cytoplasmic trehalase, treF, UniProt P62601)

Organism: Escherichia coli K-12
EC: 3.2.1.28

Function:
Involved in catalytic activity. Hydrolyzes trehalose to glucose. Could be involved, in cells returning to low osmolarity conditions, in the utilization of the accumulated cytoplasmic trehalose, which was synthesized in response to high osmolarity.

Reactions catalysed:
α,α-trehalose + Water => α-D-Glucose + β-D-Glucose